3-Phosphopolynucleotides (cpd22054) in ModelSEED biochemistry

formula C15H18O19P4R7, charge -5; SMILES *OP(=O)([O-])OC[C@H]1O[C@@H](*)[C@H](*)[C@@H]1OP(=O)([O-])OC[C@H]1O[C@@H](*)[C@H](*)[C@@H]1OP(=O)([O-])OC[C@H]1O[C@@H](*)[C@H](*)[C@@H]1OP(=O)([O-])[O-]

Synonyms: a 3'-phosphopolynucleotide

MetaCyc 3-Phosphopolynucleotides

Consumed in:
- H2O + 3-Phosphopolynucleotides <=> Phosphate + Polynucleotide-Holder (rxn20601, EC 3.1.3.32)
- H2O + 3-Phosphopolynucleotides <=> Phosphate + a polynucleotide without a 3'-phosphate (rxn60310)